Reaction: S-adenosyl-L-methionine:precorrin-4 C20-methyltransferase
KEGG reaction R03948

Equation
S-Adenosyl-L-methionine + Precorrin 2 <=> S-Adenosyl-L-homocysteine + Precorrin 3A + H+

Compounds
S-Adenosyl-L-methionine (C00019, C15H22N6O5S)
S-Adenosyl-L-homocysteine (C00021, C14H20N6O5S)
H+ (C00080, H)
Precorrin 2 (C02463, C42H48N4O16)
Precorrin 3A (C05772, C43H50N4O16)

Substrate-product pairs
S-Adenosyl-L-methionine / S-Adenosyl-L-homocysteine (RC00003)
Precorrin 2 / Precorrin 3A (RC01035)

Pathways
Porphyrin metabolism (map00860)
Metabolic pathways (map01100)
Biosynthesis of cofactors (map01240)

Modules
Cobalamin biosynthesis, aerobic, uroporphyrinogen III => precorrin 2 => cobyrinate a,c-diamide (M00925)

Enzymes
precorrin-2 C20-methyltransferase (EC 2.1.1.130)

Orthologs
precorrin-2/cobalt-factor-2 C20-methyltransferase (cobI-cbiL, K03394)
precorrin-2 C20-methyltransferase / precorrin-3B C17-methyltransferase (cobIJ, K13540)

Cross-references
RHEA: 16844
